Tiaprofenic Acid Action Pathway
Source: PathBank, through Pathway Commons. Organism: Homo sapiens.
The pairs below are inferred automatically from reactions and complexes. Any citations are for those, not for the pair itself.

Network:
- ALOX15 catalyses a step that precedes the step catalysed by GPX1 [PMID 1662607, 2217179, 2318885, 2377602, 2501828, 6816802 and 6 more].
- ALOX5 catalyses a step that precedes the step catalysed by GPX1 [PMID 3006030, 3118366, 3164719, 6816802, 8428933, 10549853 and 3 more]; LTA4H [PMID 1897988, 2995393, 3006030, 3118366, 3164719, 6322165 and 13 more].
- PLA2G4B catalyses a step that precedes the step catalysed by ALOX12, ALOX15, ALOX15B, ALOX5.
- PTGDS catalyses a step that precedes the step catalysed by AKR1C3 [PMID 8093029].
- PTGS1 catalyses a step that precedes the step catalysed by PTGES [PMID 1907252, 10922363, 11847219, 14511332]; PTGIS [PMID 1380156, 1907252, 2120373, 2491846, 4514999, 7947975 and 4 more]; PTGS2 [PMID 1380156, 4514999, 4521806, 4776443, 7947975, 9139685 and 9 more]; TBXAS1 [PMID 945611, 1380156, 1907252, 4514999, 7925341, 7947975 and 4 more].
- PTGS2 catalyses a step that precedes the step catalysed by PTGES [PMID 1907252, 10922363, 11847219, 14511332, 16373578]; PTGIS [PMID 1380156, 1907252, 2120373, 2491846, 4514999, 7947975 and 5 more]; PTGS1 [PMID 1380156, 4514999, 4521806, 4776443, 7947975, 9139685]; TBXAS1 [PMID 945611, 1380156, 4514999, 7925341, 7947975, 9139685 and 4 more].
- 5-HPETE is consumed under control of ALOX5, GPX1.
- Each of Lecithin, PC(14:0/20:4(5Z,8Z,11Z,14Z)), 1-myristoyl-sn-glycero-3-phosphocholine is consumed under control of PLA2G4B.
- 11,12-EET is consumed under control of EPHX2.
- dioxygen is consumed under control of CYP2U1, CYP4A11, CYP4F8.
- prostaglandin E2 is consumed under control of CBR1 [PMID 7005231, 18493841].
- prostaglandin H2 is consumed under control of PRXL2B [PMID 18006499, 20950588]; PTGDS [PMID 20667974]; PTGES [PMID 10922363, 12835322, 18682561]; PTGIS [PMID 15115769, 17641676]; TBXAS1 [PMID 7925341, 11297515, 11465543, 18264100].
- prostaglandin D2 is consumed under control of AKR1C3 [PMID 3862115, 15047184, 19010312, 19997560, 20036328].
- 15(S)-HPETE is consumed under control of CYP2C8; GPX1 [PMID 2501828].
- leukotriene B4 is consumed under control of CYP4F2 [PMID 9539102, 9799565].
- leukotriene A4 is consumed under control of LTA4H [PMID 2995393, 6490615]; LTC4S [PMID 7937884, 8052639].
- arachidonic acid is consumed under control of ALOX12B [PMID 30258081]; ALOX12 [PMID 17027136]; ALOX15B, CYP2E1, CYP2J2, CYP2U1, CYP4F8, PLA2G4B; ALOX15 [PMID 8305483, 23872364]; ALOX5 [PMID 18295198, 18951527, 30258081]; CYP2B6, CYP2C8 [PMID 12675279]; CYP4A11, CYP4F3 [PMID 30259074]; PTGS1 [PMID 9266823, 10718109, 12538810, 12545150, 16141368, 20933508]; PTGS2 [PMID 8621535, 9266823, 10718109, 12538810, 18297109, 21857970 and 1 more].
- glutathione is consumed under control of GPX1 [PMID 10833429, 10919671, 12398934, 12829378, 23152058, 25047527]; LTC4S.
- leukotriene C4 is consumed under control of GGT1 [PMID 6122208, 21447318].
- prostaglandin G2 is consumed under control of PTGS1, PTGS2 [PMID 1380156, 4514999, 7947975, 9139685].
- Each of 11H-14,15-EETA, 15H-11,12-EETA is consumed under control of CYP2C8.
- Each of 14,15-EET, 5,6-EET, 8,9-EET is consumed under control of EPHX2 [PMID 12468260, 15096040].
- 5-HPETE is used to produce 5(S)-HETE, glutathione disulfide, leukotriene A4.
- Each of Lecithin, PC(14:0/20:4(5Z,8Z,11Z,14Z)) is used to produce 1-myristoyl-sn-glycero-3-phosphocholine, arachidonic acid.
- 11,12-EET is used to produce (5Z,8Z,14Z)-11,12-dihydroxyicosatrienoic acid.
- dioxygen is used to produce 20-HETE, water.
- prostaglandin E2 is used to produce prostaglandin F2alpha [PMID 7005231, 18493841]; prostaglandin A2 [PMID 2717650, 5903721].
- prostaglandin I2 is used to produce 6-oxoprostaglandin F1alpha [PMID 15115769].
- prostaglandin H2 is used to produce prostaglandin E2 [PMID 10922363, 12835322, 18682561]; prostaglandin I2 [PMID 15115769, 17641676]; prostaglandin F2alpha [PMID 10622721, 14979715, 16475787, 18006499, 20950588]; prostaglandin D2 [PMID 11672424, 12627223, 20667974]; thromboxane A2 [PMID 7925341, 11465543].
- prostaglandin D2 is used to produce prostaglandin J2 [PMID 11907120]; 11-epi-prostaglandin F2alpha [PMID 3862115, 15047184].
- 12(S)-HPETE is used to produce 12(S)-HETE [PMID 6816802, 8428933, 11115402]; 12-oxo-ETE.
- thromboxane A2 is used to produce thromboxane B2 [PMID 1059088, 11297515].
- 15(S)-HPETE is used to produce 15(S)-HETE [PMID 2501828]; 11H-14,15-EETA, 15H-11,12-EETA, 5,6-Ep-15S-HETE, glutathione disulfide.
- 20-hydroxy-leukotriene B4 is used to produce 20-hydroxy-20-oxoleukotriene B4.
- leukotriene B4 is used to produce 20-hydroxy-leukotriene B4 [PMID 9539102, 9799565]; 12-dehydro-leukotriene B4 [PMID 8394361, 8576264, 9461497].
- leukotriene A4 is used to produce leukotriene B4 [PMID 2995393, 6490615]; leukotriene C4 [PMID 7937884, 8052639].
- arachidonic acid is used to produce 11,12-EET, 12(R)-HPETE, 12(S)-HPETE, 14,15-EET, 15(S)-HPETE, 16(R)-HETE, 19(S)-HETE, 20-HETE, 5,6-EET, 5-HPETE, 8(S)-HPETE, 8,9-EET, 8beta-prostane, Lecithin, PC(14:0/20:4(5Z,8Z,11Z,14Z)), prostaglandin G2, water.
- glutathione is used to produce 15(S)-HETE, 5(S)-HETE, glutathione disulfide, leukotriene C4.
- leukotriene C4 is used to produce L-glutamic acid; leukotriene D4 [PMID 6122208, 21447318].
- prostaglandin J2 is used to produce 13,14-dihydro-Delta(12)-prostaglandin J2 [PMID 11907120].
- prostaglandin C2 is used to produce prostaglandin B2 [PMID 234423, 11301410].
- prostaglandin G2 is used to produce prostaglandin H2 [PMID 1380156, 4514999, 7947975, 9139685].
- prostaglandin A2 is used to produce prostaglandin C2 [PMID 234423, 11301410].
- 13,14-dihydro-Delta(12)-prostaglandin J2 is used to produce 15-deoxy-Delta(12,14)-prostaglandin J2 [PMID 11907120].
- 6-oxoprostaglandin F1alpha is used to produce 6-oxoprostaglandin E1.
- 5(S)-HETE is used to produce 5-oxo-ETE [PMID 1326548].
- thromboxane B2 is used to produce 11-dehydro-thromboxane B2 [PMID 3461463, 3823488, 8200461].
- 8beta-prostane is used to produce 2,3-dinor-8-epi-prostaglandin F1alpha, 2,3-dinor-8-epi-prostaglandin F2alpha.
- 11H-14,15-EETA is used to produce 11,14,15-trihydroxy-(5Z,8Z,12E)-icosatrienoic acid.
- 12(R)-HPETE is used to produce 12(R)-HETE [PMID 6816802, 8428933, 11115402].
- 14,15-EET is used to produce (5Z,8Z,11Z)-14,15-dihydroxyicosatrienoic acid [PMID 12468260, 15096040].
- 15H-11,12-EETA is used to produce 11,12,15-THETA.
- 5,6-EET is used to produce 5,6-DHET [PMID 12468260, 15096040].
- 8(S)-HPETE is used to produce 8(S)-HETE.
- 8,9-EET is used to produce (5Z,11Z,14Z)-8,9-dihydroxyicosatrienoic acid [PMID 12468260, 15096040].
- 5,6-Ep-15S-HETE is used to produce leukotriene A4.
- 1-myristoyl-sn-glycero-3-phosphocholine is used to produce Lecithin, PC(14:0/20:4(5Z,8Z,11Z,14Z)).
- AKR1C3 controls production of 11-epi-prostaglandin F2alpha [PMID 3862115, 15047184].
- ALOX12 controls production of 12(S)-HPETE [PMID 2217179, 2318885, 2377602, 8334154].
- ALOX12B controls production of 12(R)-HPETE [PMID 9618483].
- ALOX15 controls production of 15(S)-HPETE [PMID 1662607, 8334154, 11839751, 17662651, 18570379].
- ALOX15B controls production of 8(S)-HPETE.
- ALOX5 controls production of 5-HPETE; leukotriene A4 [PMID 3006030, 3118366, 3164719].
- CBR1 controls production of prostaglandin F2alpha [PMID 7005231, 18493841].
- CYP2B6 controls production of 11,12-EET [PMID 8651708]; 14,15-EET, 5,6-EET, 8,9-EET [PMID 8631948, 8651708, 8913342, 11451964].
- CYP2C8 controls production of 11,12,15-THETA, 11,14,15-trihydroxy-(5Z,8Z,12E)-icosatrienoic acid, 11H-14,15-EETA, 15H-11,12-EETA, 16(R)-HETE.
- Each of CYP2E1, CYP2J2 controls production of 19(S)-HETE.
- CYP2U1 controls production of 19(S)-HETE, water; 20-HETE [PMID 9618440, 12432928, 14660610, 15258110, 15611369].
- CYP4A11 controls production of water; 20-HETE [PMID 9618440, 12432928, 14660610, 15258110, 15611369, 30259074].
- CYP4F2 controls production of 20-hydroxy-leukotriene B4 [PMID 9539102, 9799565].
- CYP4F3 controls production of 20-HETE [PMID 30259074].
- CYP4F8 controls production of 20-HETE, water.
- EPHX2 controls production of (5Z,11Z,14Z)-8,9-dihydroxyicosatrienoic acid, (5Z,8Z,11Z)-14,15-dihydroxyicosatrienoic acid, (5Z,8Z,14Z)-11,12-dihydroxyicosatrienoic acid, 5,6-DHET [PMID 12468260, 15096040].
- GGT1 controls production of L-glutamic acid; leukotriene D4 [PMID 6122208, 21447318].
- GPX1 controls production of 15(S)-HETE [PMID 2501828]; glutathione disulfide; 5(S)-HETE [PMID 6816802, 8428933, 10549853, 11115402].
- LTA4H controls production of leukotriene B4 [PMID 2827578, 2995393, 6490615, 17371808, 20840853].
- LTC4S controls production of leukotriene C4 [PMID 7937884, 8052639, 10666225].
- PLA2G4B controls production of 1-myristoyl-sn-glycero-3-phosphocholine, Lecithin, PC(14:0/20:4(5Z,8Z,11Z,14Z)), arachidonic acid.
- PRXL2B controls production of prostaglandin F2alpha [PMID 18006499, 20950588].
- PTGDS controls production of prostaglandin D2 [PMID 20667974].
- PTGES controls production of prostaglandin E2 [PMID 10922363, 12835322, 17369862, 18682561, 19428335, 20042640].
- PTGIS controls production of prostaglandin I2 [PMID 15115769, 17641676].
- Each of PTGS1, PTGS2 controls production of prostaglandin H2 [PMID 1380156, 4514999, 7947975, 9139685]; prostaglandin G2 [PMID 4521806, 4776443].
- TBXAS1 controls production of thromboxane A2 [PMID 7925341, 11465543].
- Each of 5-HPETE, 15(S)-HPETE, leukotriene A4 reacts with glutathione.
- dioxygen reacts with arachidonic acid.
- arachidonic acid reacts with 1-myristoyl-sn-glycero-3-phosphocholine.

Genes (29): AKR1C3, ALOX12, ALOX12B, ALOX15, ALOX15B, ALOX5, CBR1, CYP2B6, CYP2C8, CYP2E1, CYP2J2, CYP2U1, CYP4A11, CYP4F2, CYP4F3, CYP4F8, EPHX2, GGT1, GPX1, LTA4H, LTC4S, PLA2G4B, PRXL2B, PTGDS, PTGES, PTGIS, PTGS1, PTGS2, TBXAS1
Small molecules (65): (5Z,11Z,14Z)-8,9-dihydroxyicosatrienoic acid; (5Z,8Z,11Z)-14,15-dihydroxyicosatrienoic acid; (5Z,8Z,14Z)-11,12-dihydroxyicosatrienoic acid; 1-myristoyl-sn-glycero-3-phosphocholine; 11,12,15-THETA; 11,12-EET; 11,14,15-trihydroxy-(5Z,8Z,12E)-icosatrienoic acid; 11-dehydro-thromboxane B2; 11-epi-prostaglandin F2alpha; 11H-14,15-EETA; 12(R)-HETE; 12(R)-HPETE; 12(S)-HETE; 12(S)-HPETE; 12-dehydro-leukotriene B4; 12-oxo-ETE; 13,14-dihydro-Delta(12)-prostaglandin J2; 14,15-EET; 15(S)-HETE; 15(S)-HPETE; 15-deoxy-Delta(12,14)-prostaglandin J2; 15H-11,12-EETA; 16(R)-HETE; 19(S)-HETE; 2,3-dinor-8-epi-prostaglandin F1alpha; 2,3-dinor-8-epi-prostaglandin F2alpha; 20-HETE; 20-hydroxy-20-oxoleukotriene B4; 20-hydroxy-leukotriene B4; 5(S)-HETE; 5,6-DHET; 5,6-EET; 5,6-Ep-15S-HETE; 5-HPETE; 5-oxo-ETE; 6-oxoprostaglandin E1; 6-oxoprostaglandin F1alpha; 8(S)-HETE; 8(S)-HPETE; 8,9-EET; 8beta-prostane; L-glutamic acid; Lecithin; PC(14:0/20:4(5Z,8Z,11Z,14Z)); arachidonic acid; dioxygen; glutathione; glutathione disulfide; leukotriene A4; leukotriene B4; leukotriene C4; leukotriene D4; prostaglandin A2; prostaglandin B2; prostaglandin C2; prostaglandin D2; prostaglandin E2; prostaglandin F2alpha; prostaglandin G2; prostaglandin H2; prostaglandin I2; prostaglandin J2; thromboxane A2; thromboxane B2; water